13-hydroxyoctadecatrienic acid
Danio rerio, Comparative Toxicogenomics Database, MeSH C466708

Effects on cell and tissue processes:
- [[Cadmium co-treated with [Polypropylenes results in increased abundance of Microplastics]] affects metabolic process] which results in decreased abundance of 13-hydroxyoctadecatrienic acid, in Intestines (PMID 39288879)
- [[Polyvinyl Chloride results in increased abundance of Microplastics] which affects metabolic process] which results in increased abundance of 13-hydroxyoctadecatrienic acid, in Intestines (PMID 39288879)
